One subsystem of iCstr1054FB23 (BioModels MODEL2304270001), a genome-scale metabolic model of Corynebacterium striatum: 9 reactions and 12 genes.

1. L-alanine transaminase, EC 2.6.1.2
   2-Oxoglutarate + L-Alanine ⇌ L-Glutamate + Pyruvate  (default)
   Genes: I6I11_07460 or I6I11_00975

2. Aspartate transaminase, EC 2.6.1.1
   2-Oxoglutarate + L-Aspartate ⇌ L-Glutamate + Oxaloacetate  (default)
   Genes: I6I11_07460 or I6I11_12780

3. Malate dehydrogenase, EC 1.1.1.299, 1.1.1.37
   L-Malate + NAD+ ⇌ H+ + NADH + Oxaloacetate  (default)
   Genes: I6I11_05540 or I6I11_05865

4. Fructose-bisphosphate aldolase, EC 4.1.2.13
   D-Fructose 1,6-bisphosphate ⇌ Dihydroxyacetone phosphate + Glyceraldehyde 3-phosphate  (default)
   Genes: I6I11_07270

5. Triose-phosphate isomerase, EC 5.3.1.1
   Dihydroxyacetone phosphate ⇌ Glyceraldehyde 3-phosphate  (default)
   Genes: I6I11_02200

6. Glyceraldehyde-3-phosphate dehydrogenase, EC 1.2.1.12, 1.2.1.59
   Glyceraldehyde 3-phosphate + NAD+ + Phosphate ⇌ 3-Phospho-D-glyceroyl phosphate + H+ + NADH  (default)
   Genes: I6I11_00435 or I6I11_02190

7. Phosphoglycerate kinase, EC 2.7.2.3
   3-Phospho-D-glycerate + ATP ⇌ 3-Phospho-D-glyceroyl phosphate + ADP  (default)
   Genes: I6I11_02195

8. Phosphoenolpyruvate carboxylase, EC 4.1.1.31
   CO2 + H2O + Phosphoenolpyruvate → H+ + Oxaloacetate + Phosphate  (default)
   Genes: I6I11_12110

9. Ribulose 5-phosphate 3-epimerase, EC 5.1.3.1
   D-Ribulose 5-phosphate ⇌ D-Xylulose 5-phosphate  (default)
   Genes: I6I11_02140

Subsystem: Carbon fixation in photosynthetic organisms